Candidate Homo sapiens genes, from OCR of the figure and alias matching: MUC7, MTOR, ATP5IF1

Caption: Schematic of roles of Mg2+ in excitotoxicity. The transport and effects of Mg2+ and mTOR demonstrated in this study are shown in red. In this study, we demonstrated that glutamate stimulus induces not only Mg2+ released from mitochondria but also Mg2+ extrusion from the cytosol, and quinidine and amiloride inhibit it. Maintaining Mg2+ in neurons suppressed glutamate-induced decrease in cellular ATP level and also attenuated neuronal cell death via mTOR signaling pathway. Dotted lines indicate pathways that are still obscure whether they are direct or indirect effects. The effects of Mg2+ demonstrated previous studies are shown in blue, and the main excitotoxic signals are shown in green.
Paper: Inhibition of Mg2+ Extrusion Attenuates Glutamate Excitotoxicity in Cultured Rat Hippocampal Neurons. Yutaka Shindo, et al. Nutrients. 2020 Sep;12(9):2768. PMC7551965, Figure 7
Pathway figure: Roles of Mg2+ in excitotoxicity
